One subsystem of OptFlux repository model iCyh755, a genome-scale metabolic model of an organism that the file does not name: 1 reaction and 1 gene.
The model file names no subsystems; reactions are grouped by the subsystem or pathway that their identifiers have in BiGG, VMH, KEGG or MetaCyc, so a group may be only a fragment of its pathway.

1. NADH:Fe2+ oxidoreductase, EC 1.16.1.7
   NADH + 2 fe3 -> NAD + H+ + 2 Fe2+  (cytosol)
   Genes: Cyan8802_3885

Subsystem: iron reduction and absorption